MNXR121961: RXN-7578.c

Reaction: 4-coumaroyltriacetate + H(+) = 4-coumaroyltriacetic acid lactone + H2O
Mass and charge balanced.
Compounds:
- 4-coumaroyltriacetate (MNXM12563; metacycM:CPD-6954), C15H13O6, charge -1, SMILES O=C([O-])CC(=O)CC(=O)CC(=O)/C=C/C1=CC=C(O)C=C1
- H(+) (MNXM1; mnx:PROTON), H, charge 1, SMILES [H+]
- 4-coumaroyltriacetic acid lactone (MNXM12564; chebi:78023), C15H12O5, charge 0, SMILES O=C(/C=C/C1=CC=C(O)C=C1)CC1=CC(O)=CC(=O)O1
- H2O (WATER; mnx:WATER), H2O, charge 0, SMILES [H]O[H]

The same reaction in each source database:
- MetaCyc RXN-7578: 4-coumaroyltriacetate => 4-coumaroyltriacetate lactone + H2O
- ModelSEED rxn24317 (RXN-7578.c): H+ + p-coumaroyltriacetate = H2O + p-Coumaroyltriacetic acid lactone
